Curated chemical-gene interactions, Comparative Toxicogenomics Database
Organism: Phalacrocorax auritus

The compound results in increased expression of mRNA:
- CYP1A4 (PMID 26894911)

The compound results in decreased expression of mRNA:
- PDK4 (PMID 26894911)

Compound: allyl 2,4,6-tribromophenyl ether (MeSH C000610085)
